One subsystem of Moore2023 - Gloeocapsopsis dulcis model  (BioModels MODEL2303050001), a genome-scale metabolic model of Gloeocapsopsis dulcis: 14 reactions.
The model assigns no subsystems; reactions are grouped by the KEGG pathway of their KEGG reaction, so a group may be only a fragment of its pathway.

1. S-methyl-5'-thioadenosine:phosphate S-methyl-5-thio-alpha-D-ribosyl-transferase, EC 2.4.2.28
   Phosphate + 5-Methylthioadenosine <=> Adenine + methylthioribose-1-phosphate  (cytosol)

2. 5-Methylthio-5-deoxy-D-ribose-1-phosphate ketol-isomerase, EC 5.3.1.23
   methylthioribose-1-phosphate <=> methylthioribulose-1-phosphate  (cytosol)

3. L-Homoserine:NAD+ oxidoreductase, EC 1.1.1.3
   NAD + L-Homoserine <=> NADH + H+ + L-Aspartate4-semialdehyde  (cytosol)

4. L-Homoserine:NADP+ oxidoreductase, EC 1.1.1.3
   NADP + L-Homoserine <=> NADPH + H+ + L-Aspartate4-semialdehyde  (cytosol)

5. S-Adenosyl-L-homocysteine hydrolase, EC 3.3.1.1
   H2O + S-Adenosyl-homocysteine <=> Homocysteine + Adenosine  (cytosol)

6. L-serine hydro-lyase (adding homocysteine; L-cystathionine-forming), EC 4.2.1.22
   L-Serine + Homocysteine <=> H2O + (2R)-2-azaniumyl-4-{[(2R)-2-azaniumyl-2-carboxylatoethyl]sulfanyl}butanoate  (cytosol)

7. 5-Methyltetrahydrofolate:L-homocysteine S-methyltransferase, EC 2.1.1.13
   Homocysteine + 5-Methyltetrahydrofolate <=> L-Methionine + Tetrahydrofolate  (cytosol)

8. ATP:L-methionine S-adenosyltransferase, EC 2.5.1.6
   H2O + ATP + L-Methionine => Phosphate + PPi + S-Adenosyl-L-methionine + H+  (cytosol)

9. L-methionine:oxidized-thioredoxin S-oxidoreductase, EC 1.8.4.14, 1.8.4.13
   H2O + L-Methionine + trdox <=> L-Methionine S-oxide + trdrd  (cytosol)

10. ATP:L-aspartate 4-phosphotransferase, EC 2.7.2.4
   ATP + L-Aspartate <=> ADP + 4-Phospho-L-aspartate  (cytosol)

11. L-Aspartate-4-semialdehyde:NADP+ oxidoreductase (phosphorylating), EC 1.2.1.11
   NADPH + H+ + 4-Phospho-L-aspartate => NADP + Phosphate + L-Aspartate4-semialdehyde  (cytosol)

12. acetyl-CoA:L-serine O-acetyltransferase, EC 2.3.1.30
   Acetyl-CoA + L-Serine => CoA + O-Acetyl-L-serine  (cytosol)

13. O3-acetyl-L-serine:hydrogen-sulfide 2-amino-2-carboxyethyltransferase, EC 2.5.1.65, 2.5.1.47
   H2S + O-Acetyl-L-serine => Acetate + L-Cysteine  (cytosol)

14. L-Cysteine:2-oxoglutarate aminotransferase, EC 2.6.1.3, 2.6.1.1
   2-Oxoglutarate + L-Cysteine <=> L-Glutamate + Mercaptopyruvate  (cytosol)

Subsystem: Cysteine and methionine metabolism